Organism: Synechocystis sp. (strain ATCC 27184 / PCC 6803 / Kazusa)

Sub-pathway: (R)-lactate from methylglyoxal
Step 1 of 2: Probable lactoylglutathione lyase, gene gloA (slr0381), UniProt Q55595, EC 4.4.1.5
  (R)-S-lactoylglutathione = methylglyoxal + glutathione [RHEA:19069]
  Cofactors: Ni(2+)
Step 2 of 2: Hydroxyacylglutathione hydrolase, gene gloB (sll1019), UniProt P72933, EC 3.1.2.6
  an S-(2-hydroxyacyl)glutathione + H2O = a 2-hydroxy carboxylate + glutathione + H(+) [RHEA:21864]
  Cofactors: Zn(2+)
  Function: Thiolesterase that catalyzes the hydrolysis of S-D-lactoyl-glutathione to form glutathione and D-lactic acid.
  Evidence for the pathway: by sequence model

Pathway: methylglyoxal degradation (secondary metabolite metabolism) in Synechocystis sp. (strain ATCC 27184 / PCC 6803 / Kazusa).
